Hedgehog signaling pathways in vertebrates-without hedgehog ligand
PMC3912804

Candidate Homo sapiens genes, from OCR of the figure and alias matching: PTCH1, SMO, SUFU
